SNORD115-3 (Homo sapiens): relations recorded in Comparative Toxicogenomics Database

SNORD115-3 is affected by benzo[a]pyrene [PMID 27901495]; valproic acid [PMID 29154799].